Left side:
- 3-hydroxy-D-kynurenine [3-hydroxy-D-kynurenine zwitterion]: CHEBI:141610; formula C10H12N2O4, charge 0; SMILES Nc1c(O)cccc1C(=O)C[C@@H]([NH3+])C(=O)[O-]
- S-adenosyl-L-methionine [S-adenosyl-L-methionine zwitterion]: CHEBI:59789; formula C15H23N6O5S, charge 1; SMILES C[S+](CC[C@H]([NH3+])C(=O)[O-])C[C@H]1O[C@@H](n2cnc3c(N)ncnc32)[C@H](O)[C@@H]1O
Right side:
- 3-hydroxy-4-methyl-D-kynurenine [3-hydroxy-4-methyl-D-kynurenine zwitterion]: CHEBI:141611; formula C11H14N2O4, charge 0; SMILES Cc1ccc(C(=O)C[C@@H]([NH3+])C(=O)[O-])c(N)c1O
- S-adenosyl-L-homocysteine [S-adenosyl-L-homocysteine zwitterion]: CHEBI:57856; formula C14H20N6O5S, charge 0; SMILES Nc1ncnc2c1ncn2[C@@H]1O[C@H](CSCC[C@H]([NH3+])C(=O)[O-])[C@@H](O)[C@H]1O
- H(+) [hydron]: CHEBI:15378; formula H, charge 1; SMILES [H+]
Reaction SMILES (left to right): NC1=C(O)C=CC=C1C(=O)C[C@@H]([NH3+])C(=O)[O-].C[S+](CC[C@H]([NH3+])C(=O)[O-])C[C@H]1O[C@@H](N2C=NC3=C2N=CN=C3N)[C@H](O)[C@@H]1O>>CC1=CC=C(C(=O)C[C@@H]([NH3+])C(=O)[O-])C(N)=C1O.NC1=NC=NC2=C1N=CN2[C@@H]1O[C@H](CSCC[C@H]([NH3+])C(=O)[O-])[C@@H](O)[C@H]1O.[H+]
Status: approved, chemically balanced.

Literature: PMID:21612226, PMID:20945860

These participants make up RHEA:57344: 3-hydroxy-D-kynurenine + S-adenosyl-L-methionine = 3-hydroxy-4-methyl-D-kynurenine + S-adenosyl-L-homocysteine + H(+)
Cross-references: MetaCyc RXN-17068
